CD3D (CD3d molecule, delta (CD3-TCR complex))
Signalling relations curated in SPIKE. Organism: Homo sapiens.

Interacts with: FYN (IP) [PMID 16888650]; NR3C1 (IP) [PMID 16888650]